Pathway figure: Purinergic signalling mediates bidirectional crosstalk between chemoreceptor type I and glial‐like type II cells of the rat carotid body
Paper: Purinergic signalling mediates bidirectional crosstalk between chemoreceptor type I and glial‐like type II cells of the rat carotid body. Sindhubarathi Murali, et al. J Physiol. 2016 Jan 15;594(2):391-406. PMC4713746, F7
Automatic matches of the figure's words to Homo sapiens gene names (unchecked): P2RX2, P2RY2, PANX1, ADORA2A, ATP8A2, ADO, KCNK3

Caption: The chemostimuli hypoxia and hypercapnia depolarize type I cells through inhibition of TASK1/3 K+ channels (1), leading to Ca2+ entry through voltage‐gated Ca2+ channels (VGCC) and ATP release (2). ATP stimulates postsynaptic P2X2/3 receptors on petrosal afferent nerve terminals causing excitation, as well as P2Y2 receptors (P2Y2R) on adjacent glial‐like type II cells. P2Y2R stimulation leads to Ca2+ release from intracellular stores via inositol trisphosphate (IP3) signalling pathways and opening of pannexin‐1 channels, allowing further release of ATP into the synaptic cleft. ATP (from both type II and type I cells) is broken down by extracellular 5′‐ectonucleotidase (5′ENT) into adenosine (ADO) (3), which activates primarily ADO A2A receptors (A2AR) on type I cells. Activation of A2A receptors leads to inhibition of TASK1/3 channels to further enhance type I cell depolarization (4) (Xu et al. ), and therefore ATP release. Omitted for clarity is the pathway by which hypoxia stimulates ADO release from type I cells via a plasma membrane nucleoside transporter, and negative feedback pathways by which ATP inhibits type I cells via P2Y1 receptors (Xu et al. ) and pannexin‐1 channels in type II cells (Nurse, ).
